CCR7
Type: protein
Organism: Homo sapiens
Identifier: P32248
Protein name: C-C chemokine receptor type 7

Curated causal relations that act on it:
- CCL19 (C-C motif chemokine 19) up-regulates the activity of CCR7 by binding.
  Evidence (PMID 19497875; Homo sapiens, HEK-293 cell): CCL19 and CCL21 are endogenous agonists for the seven-trans membrane receptor CCR7.
- CCL21 (C-C motif chemokine 21) up-regulates CCR7 by binding.
  Evidence (PMID 11970971; Homo sapiens, kidney): The regulated expression of the chemokine secondary lymphoid tissue chemokine (slc/ccl21) and its corresponding receptor, ccr7.
- PTGER2 (Prostaglandin E2 receptor EP2 subtype) up-regulates the quantity of CCR7 by post transcriptional regulation.
  Evidence (PMID 18319253; Homo sapiens, MDA-MB-231 cell): Knockdown of EP2 and EP4 protein led to down-regulation of CCR7 mRNA and protein level in MDA-MB-231   Addition of PGE2, butaprost (EP2 agonist), or PGE1 alcohol (EP4 agonist) up-regulated CCR7 expression by 2–3-fold in MCF-7 cells
- hsa-let-7a-5p (microRNA) destabilizes CCR7 by post transcriptional regulation.
  Evidence (PMID 22251626; Homo sapiens, HEK-293 cell): MicroRNA let-7a suppresses breast cancer cell migration and invasion through downregulation of C-C chemokine receptor type 7
- hsa-let-7a-5p (microRNA) represses the expression of CCR7 by post transcriptional regulation.
  Evidence (PMID 22251626; Homo sapiens, MDA-MB-231 cell): Let-7a was found to target CCR7 3'UTR directly, thereby downregulating breast cancer cell migration and invasion.